AK1: innate immunity interactions
Curated in InnateDB. Organism: Homo sapiens.

- Phosphorylation of AK1 by AKT1 (phosphorylation reaction; AKT1 as enzyme, AK1 as enzyme target). in-gel kinase assay, PMID 12042314